Text mining of the figure suggests these Homo sapiens genes: STAT3, NTRK2, TLR4, MAPK1, MAPK3, MTOR, CASP9, BDNF, SREBF2, UCP1, JAK2

Caption: Schematic representation of the steps involved in irisin production and the molecular cascades underlying its biological functions. Each signaling pathway was schematized and simplified to improve clarity and readability. Interactions between different pathways are highlighted using a color-coding system (e.g., AMPK activates NRF2 in pathway 1, and NRF2 activation continues in pathway 5). The numbering of the pathways corresponds to the paragraphs in Section 3. Arrows at the right-hand side of proteins and pathways indicate if their expression is increased (↑) or decreased (↓) by irisin. The figure was created using the image bank of Servier Medical Art (available online: http://smart.servier.com/), licensed under a Creative Commons Attribution 4.0 International License (available online: https://creativecommons.org/licenses/by/4.0/, accessed on 27 March 2025). ACSL4: Acyl-CoA Synthetase Long-Chain Family Member 4; ADAM10: Disintegrin and metalloproteinase domain-containing protein 10; AMPK: AMP-activated protein kinase; αV/β5: Alpha-v beta-5 receptor; BDNF: Brain-derived neurotrophic factor; CASP3/9: Caspase 3/9; cAMP: Cyclic adenosine monophosphate; CAV1: Caveolin-1; CREB: cAMP response element-binding protein; FNDC5: Fibronectin type III domain-containing protein 5; FOXO1: Forkhead box protein O1; G6Pase: Glucose-6-phosphatase; GPX4: Glutathione peroxidase 4; GSK-3: Glycogen synthase kinase-3; GYS1: Glycogen synthase; MAPK: Mitogen-activated protein kinase; MYD88: Myeloid differentiation primary response 88; NF-κB: Nuclear factor-κB; NQO1: NAD(P)H Quinone Dehydrogenase 1; NRF2: Nuclear factor erythroid 2-related factor 2; NTRK2: Tropomyosin receptor kinase B; PCK: Phosphoenolpyruvate carboxykinase; PI3K: Phosphoinositide 3-kinase; PGC1α: Peroxisome proliferator-activated receptor-gamma coactivator; PKA: Protein Kinase cAMP-Activated; STAT3: Signal transducer and activator of transcription 3; UCP1: Uncoupling protein 1
Paper: Role and Functions of Irisin: A Perspective on Recent Developments and Neurodegenerative Diseases. Aurelio Minuti, et al. Antioxidants (Basel). 2025 May;14(5). PMC12108254, F2
Pathway figure: Steps involved in irisin production and the molecular cascades underlying its biological functions
